A drug

[Properties]
Source: Sepia esculenta, Sepiella japonica, Sepia latimanus, Sepia lycidas, Sepia pharaonis, Sepia aculeata, Sepia andreana, Sepia officinalis
Component: Calcium carbonate, Calcium phosphate, Magnesium phosphate, Sodium chloride, Colloid

[Efficacy]
Antacid, Astringent, Hemostatic

This drug is Cuttlefish oracle bones.
KEGG drug D09524
Also called: Sepiae os; Sepia esculenta Hoyle

[Classification]
Risk category of Japanese OTC drugs > Third-class OTC drugs > Crude drugs > Sepia esculenta Hoyle
Crude drugs > Animals > Mollusks

[Comment]
Sepia esculenta oracle bones (dried)
Sepiidae Sepiella japonica, Sepia latimanus, Sepia lycidas, Sepia pharaonis, Sepia aculeata, Sepia andreana, Sepia officinalis oracle bones (dried)

[Cross-references]
PubChem: 96026204
